MNXR101819: Beta-N-acetylhexosaminidase, lysosomal

Reaction: Chondroitin sulfate A (GalNAc4S-GlcA), degradation product 1 (MNXM10936) + H2O (WATER) = N-acetyl-D-galactosamine (MNXM1105933) + Chondroitin sulfate A (GalNAc4S-GlcA), degradation product 2 (MNXM8398)
Not balanced or not checked.

The same reaction in each source database:
- BiGG NACHEX1ly (Beta-N-acetylhexosaminidase, lysosomal): N-Acetyl-D-galactosamine + Chondroitin sulfate A (GalNAc4S-GlcA), degradation product 2 = Chondroitin sulfate A (GalNAc4S-GlcA), degradation product 1 + H2O H2O
